Bbs9 (MGI:MGI:2442833)
Organism: Mus musculus
Type: Gene Ontology causal activity model

Annotated activities:
- Bbs9 has protein binding; input Lztfl1 [physical interaction: PMID 22072986]
- Bbs9 has protein binding; input Dzip1 [physical interaction: PMID 27979967]
Other statements:
- Bbs9 (located in ciliary basal body) [sequence orthology: PMID 22922713]
- Bbs9 (located in cilium) [sequence orthology: GO_REF:0000008]
- Bbs9 (located in membrane (part of testis)) [direct assay: PMID 22139371]
- Bbs9 (located in pericentriolar material) [sequence orthology: GO_REF:0000008]
- Bbs9 (part of BBSome (part of testis)) [direct assay: PMID 22072986]
- Bbs9 (part of BBSome) [sequence orthology: GO_REF:0000008]